Reaction: 2 reduced [NADPH--hemoprotein reductase] + linalool + 2 O2 = 2 oxidized [NADPH--hemoprotein reductase] + (6E)-8-oxolinalool + 3 H2O
Not balanced or not checked.
Compounds:
- reduced [NADPH--hemoprotein reductase] (MNXM1090405; rheaG:11964)
- linalool (MNXM1483; chebi:17580), C10H18O, charge 0, SMILES C=CC(C)(O)CCC=C(C)C
- O2 (MNXM735438; chebi:15379), O2, charge 0, SMILES O=O
- oxidized [NADPH--hemoprotein reductase] (MNXM1090406; rheaG:11965)
- (6E)-8-oxolinalool (MNXM3401; chebi:64259), C10H16O2, charge 0, SMILES C=CC(C)(O)CC/C=C(\C)C=O
- H2O (WATER; mnx:WATER), H2O, charge 0, SMILES [H]O[H]

The same reaction in each source database:
- Rhea: linalool + 2 reduced [NADPH--hemoprotein reductase] + 2 O2 = (6E)-8-oxolinalool + 2 oxidized [NADPH--hemoprotein reductase] + 3 H2O + 2 H(+)

Names: linalool 8-monooxygenase
EC numbers: 1.14.14.84 (linalool 8-monooxygenase)
Source identifiers: Rhea 32635
MetaNetX MNXR166776
